Reaction: nitrite (MNXM107) + NAD(+) (MNXM8) + H2O (WATER) = NADH (MNXM10) + H(+) (MNXM1) + nitrate (MNXM732398)
Mass and charge balanced.
Compounds:
- nitrite (MNXM107; chebi:16301), NO2, charge -1, SMILES O=N[O-]
- NAD(+) (MNXM8; chebi:57540), C21H26N7O14P2, charge -1, SMILES NC(=O)C1=CC=C[N+]([C@@H]2O[C@H](COP(=O)([O-])OP(=O)([O-])OC[C@H]3O[C@@H](N4C=NC5=C4N=CN=C5N)[C@H](O)[C@@H]3O)[C@@H](O)[C@H]2O)=C1
- H2O (WATER; mnx:WATER), H2O, charge 0, SMILES [H]O[H]
- NADH (MNXM10; chebi:57945), C21H27N7O14P2, charge -2, SMILES NC(=O)C1=CN([C@@H]2O[C@H](COP(=O)([O-])OP(=O)([O-])OC[C@H]3O[C@@H](N4C=NC5=C4N=CN=C5N)[C@H](O)[C@@H]3O)[C@@H](O)[C@H]2O)C=CC1
- H(+) (MNXM1; mnx:PROTON), H, charge 1, SMILES [H+]
- nitrate (MNXM732398; chebi:17632), NO3, charge -1, SMILES O=[N+]([O-])[O-]

The same reaction in each source database:
- BiGG: H2O H2O + Nicotinamide adenine dinucleotide + Nitrite = H+ + Nicotinamide adenine dinucleotide - reduced + Nitrate
- MetaCyc: nitrite + H2O + NAD+ <= H+ + nitrate + NADH
- Rhea: nitrite + NAD(+) + H2O = nitrate + NADH + H(+)
- ModelSEED: H2O + NAD + Nitrite = NADH + 2 H+ + Nitrate
- ModelSEED: NADH + 2 H+ + Nitrate = H2O + NAD + Nitrite
- VMH: h + Nicotinamide adenine dinucleotide - reduced + Nitrate => Water + Nicotinamide adenine dinucleotide + Nitrite

Names: Nitrate reductase (NADH); nitrite:NAD+ oxidoreductase; NADH-dependent nitrate reductase; NADH-nitrate reductase; NADH2:nitrate oxidoreductase; NADH:nitrate oxidoreductase; Nitrate Reductase; R00794; assimilatory NADH: nitrate reductase; assimilatory nitrate reductase; nitrate reductase (NADH); nitrate reductase (NADH2); rxn481_v; JM_Cre_400; NITRATE-REDUCTASE-NADH-RXN.n; nitrate reductase [NAD(P)H]
EC numbers: 1.6.6.1 (Transferred entry: 1.7.1.1); 1.7.1.1 (nitrate reductase (NADH)); 1.7.1.2 (nitrate reductase [NAD(P)H])
Source identifiers: BiGG NITR, MetaCyc NITRATE-REDUCTASE-NADH-RXN, Rhea 17913, ModelSEED rxn00571, ModelSEED rxn32166, ModelSEED rxn34009, ModelSEED rxn38182, VMH NTRARx
MetaNetX MNXR145782
